Reaction: trans-2-heptadecenoyl-CoA (MNXM1101951) + H2O (WATER) = 3-Hydroxyheptadecanoyl Coenzyme A (MNXM744542)
Mass and charge balanced.
Compounds:
- trans-2-heptadecenoyl-CoA (MNXM1101951; chebi:77551), C38H62N7O17P3S, charge -4, SMILES CCCCCCCCCCCCCC/C=C/C(=O)SCCNC(=O)CCNC(=O)[C@H](O)C(C)(C)COP(=O)([O-])OP(=O)([O-])OC[C@H]1O[C@@H](N2C=NC3=C2N=CN=C3N)[C@H](O)[C@@H]1OP(=O)([O-])[O-]
- H2O (WATER; mnx:WATER), H2O, charge 0, SMILES [H]O[H]
- 3-Hydroxyheptadecanoyl Coenzyme A (MNXM744542; biggM:M00780), C38H64N7O18P3S, charge -4, SMILES CCCCCCCCCCCCCCC(O)CC(=O)SCCNC(=O)CCNC(=O)[C@H](O)C(C)(C)COP(=O)([O-])OP(=O)([O-])OC[C@H]1O[C@@H](N2C=NC3=C(N)N=CN=C32)[C@H](O)[C@@H]1OP(=O)([O-])[O-]

The same reaction in each source database:
- BiGG: 3-Hydroxyheptadecanoyl Coenzyme A = H2O H2O + (2E)-Heptadecenoyl Coenzyme A

Names: Enoyl Coenzyme A Hydratase

Source identifiers: BiGG HMR_3179
MetaNetX MNXR158629
